Transcription factor: pho (pleiohomeotic)
Organism: Drosophila melanogaster
Source: DroID transcription factor to gene interactions

Targets from modENCODE-24-JAN-11 (3099):
14-3-3epsilon, 14-3-3zeta, 140up, ABCB7, Abcd3, abd-A, Abd-B, Abp1, abs, Acf, achi, acj6, Ack, Ack-like, Acn, ACOX1, Act5C, Actn, Acyp2, Ada2b, Adar, ADD1, Adgf-B, AdipoR, Adk2,
Adss, Aduk, Aef1, Afti, ago, AGO1, AGO2, Agpat3, Agpat4, Ahcy, AhcyL2, Ak2, Ak3, Akap200, akirin, Akt, al, AlaRS, Alg1, Alg14, Alg2, Alh, ALiX, Alms1a, Alp12,
alph, alpha-Man-Ia, alpha-Man-Ib, alpha-Man-IIb, alpha-Spec, alphaCOP, alphaSnap, alphaTub84B, alphaTub84D, alt, Ama, Amph, amrt, Amun, amx, ana1, ana3, Ance, anchor, Ank2, Ankle2, Ant2, Antp, AnxB11, AnxB9,
aop, aos, Aos1, ap, AP-1gamma, AP-1mu, AP-1sigma, AP-2alpha, AP-2sigma, Apc, aPKC, Apl, app, Aptx, ara, Archease, Arf1, Arf4, Arfip, Arglu1, ArgRS, ArgRS-m, Arl1, Arl5, Arl6IP1,
Arl8, arm, Arms, Arp1, Arp2, Arp3, Arp8, Arpc2, Arpc5, arr, Ars2, Art4, Arts, arx, Asap, asf1, ash1, Asph, AspRS, asRNA:CR42254, ast, Asx, Atac3, Atat, Atg1,
Atg17, Atg18a, Atg18b, Atg3, Atg5, Atg6, Atg8a, atl, ato, atos, ATP6AP2, ATP7, ATP8A, Atpalpha, ATPsynbeta, ATPsynC, ATPsyndelta, ATPsynE, ATPsynG, Atu, Atx2, Atxn7, aurA, aurB, aus,
ave, awd, Awh, Axn, Axs, Axud1, B-H1, B-H2, B4, B52, bab1, babo, Bacc, baf, bai, Baldspot, ball, bap, Bap111, Bap60, barc, barr, bbc, bbx, BCAS2,
BCL7-like, bcn92, bdg, Bdp1, bdwf, BEAF-32, beat-Ia, bel, Bem46, ben, beta'COP, beta-Spec, betaGlu, Bgb, bi, BI-1, bic, BicD, Bicra, bif, bin, bin3, Bka, blw, bmm,
BNIP3, bnl, bocks, Boh2, bon, bora, BORCS6, bou, Br140, brat, Brca2, Bre1, brk, brm, bru3, Bruce, brun, BRWD3, brwl, bsd, Bsg, bsh, bsk, BTBD9, BtbVII,
btd, Btk, btn, btz, Bub1, bug, BuGZ, bun, bur, bves, bwa, bys, c(3)G, c11.1, C15, C3G, ca, cact, cactin, cad, Cadps, Caf1-105, Caf1-55, CAH3, cal1,
CalpA, Calr, Cals, caly, CaMKII, Camp, cana, Cand1, Cap-G, Cap-H2, Caper, Capr, caps, capt, CASK, Cat, caup, cav, cbc, Cbl, CBP, Cbp20, Cbp80, cbt, Ccdc114,
Ccdc58, CCT2, CCT3, CCT4, CCT5, CCT6, CCT7, Cda5, Cdc23, Cdc27, Cdc37, Cdc42, Cdc5, Cdc50, Cdc7, Cdep, CdGAPr, Cdk1, Cdk12, Cdk2, CDK2AP1, Cdk4, Cdk7, Cds, CenB1A,
cer, Cerk, Cf2, cg, CG10011, CG10055, CG10077, CG10098, CG10137, CG10214, CG10283, CG10286, CG10321, CG10338, CG10347, CG10353, CG10366, CG10375, CG10383, CG10395, CG10413, CG10428, CG10435, CG10445, CG10462,
CG10466, CG10479, CG10492, CG10543, CG10555, CG10576, CG10581, CG10600, CG10602, CG10628, CG10631, CG10646, CG10657, CG10731, CG10737, CG1074, CG10809, CG10903, CG10914, CG10948, CG10949, CG10979, CG10984, CG11007, CG1103,
CG11030, CG11035, CG1105, CG11050, CG11069, CG11076, CG11085, CG11089, CG11109, CG11122, CG11125, CG11180, CG11247, CG11357, CG11362, CG11403, CG1142, CG11444, CG11504, CG11537, CG11586, CG11593, CG11597, CG11608, CG11617,
CG11638, CG11658, CG11679, CG11699, CG11710, CG11737, CG11756, CG11777, CG11791, CG11825, CG11857, CG11885, CG11927, CG11970, CG11975, CG11986, CG12010, CG12016, CG12024, CG12025, CG12054, CG12091, CG12096, CG12099, CG12107,
CG12112, CG12128, CG12129, CG12155, CG12159, CG12182, CG12204, CG12213, CG12236, CG12301, CG12316, CG1233, CG12341, CG12375, CG12379, CG12384, CG12391, CG12576, CG12581, CG1265, CG12659, CG12746, CG12811, CG12818, CG12849,
CG12863, CG12935, CG12974, CG12991, CG13014, CG13016, CG13018, CG1307, CG13085, CG13088, CG13151, CG13287, CG13295, CG13326, CG13339, CG13344, CG13365, CG13384, CG13392, CG13398, CG1344, CG13484, CG13501, CG13531, CG1354,
CG13551, CG13603, CG13605, CG13623, CG13625, CG13667, CG13671, CG13690, CG13692, CG13760, CG13771, CG13806, CG13807, CG13850, CG13887, CG13891, CG13894, CG13901, CG13917, CG13919, CG13926, CG13994, CG13996, CG14036, CG14043,
CG1407, CG14074, CG14104, CG1416, CG14207, CG14304, CG14339, CG14352, CG1440, CG14401, CG14434, CG14441, CG14442, CG14478, CG14543, CG14561, CG14621, CG1463, CG14641, CG14650, CG14671, CG14683, CG14710, CG14764, CG14767,
CG14795, CG14818, CG1486, CG14879, CG14883, CG14892, CG1492, CG14965, CG14968, CG14971, CG14995, CG15027, CG15084, CG15111, CG15118, CG1532, CG15358, CG15387, CG15445, CG15484, CG15525, CG15602, CG15628, CG15696, CG15701,
CG15706, CG15717, CG15728, CG15742, CG15743, CG15747, CG15771, CG15814, CG15877, CG15908, CG15930, CG1628, CG1662, CG1671, CG16717, CG16721, CG16736, CG1677, CG16896, CG16903, CG16935, CG16952, CG16972, CG16974, CG16985,
CG17002, CG1703, CG17068, CG17078, CG17202, CG17207, CG17219, CG17233, CG17271, CG17292, CG17327, CG1737, CG17385, CG17486, CG17574, CG17597, CG17717, CG17721, CG17746, CG17816, CG17834, CG17841, CG1785, CG17883, CG17977,
CG18048, CG1806, CG18135, CG1824, CG18259, CG18273, CG1840, CG18507, CG18508, CG18549, CG18596, CG18731, CG18766, CG18858, CG1888, CG1902, CG1910, CG1943, CG1965, CG1998, CG2003, CG2004, CG2017, CG2059, CG2124,
CG2126, CG2182, CG2186, CG2211, CG2218, CG2225, CG2246, CG2247, CG2519, CG2604, CG2614, CG2691, CG2698, CG2747, CG2765, CG2818, CG2887, CG2889, CG2906, CG2909, CG2924, CG2926, CG2931, CG2972, CG30015,
CG30016, CG3008, CG3009, CG30091, CG30094, CG30105, CG30120, CG30122, CG30183, CG3021, CG30338, CG30344, CG30349, CG30369, CG3038, CG30389, CG30394, CG30403, CG30496, CG3061, CG3071, CG3085, CG31021, CG3104, CG31109,
CG31121, CG31122, CG31131, CG31195, CG31211, CG31220, CG31223, CG31224, CG31275, CG31342, CG31344, CG31381, CG31441, CG31457, CG31495, CG31510, CG31522, CG31523, CG3156, CG31612, CG31626, CG3163, CG31635, CG31638, CG3165,
CG31650, CG31683, CG31687, CG31715, CG31717, CG31729, CG31917, CG31955, CG31957, CG31998, CG32147, CG32163, CG32176, CG32196, CG32202, CG32249, CG3226, CG32263, CG32276, CG32280, CG32313, CG32428, CG32436, CG32486, CG32532,
CG32533, CG32576, CG32590, CG32638, CG32640, CG32641, CG32679, CG32767, CG32772, CG32795, CG3281, CG32813, CG32856, CG33017, CG33096, CG33107, CG33108, CG33111, CG33144, CG33155, CG33169, CG33170, CG33203, CG33217, CG33228,
CG33229, CG33230, CG33303, CG3337, CG33474, CG33635, CG33672, CG33679, CG33695, CG33774, CG3386, CG33995, CG34015, CG34021, CG3407, CG3408, CG34116, CG34132, CG34133, CG34140, CG34150, CG34163, CG34174, CG34179, CG34183,
CG34228, CG34231, CG34310, CG3434, CG34348, CG3436, CG34376, CG34460, CG3448, CG3500, CG3505, CG3529, CG3552, CG3556, CG3558, CG3587, CG3618, CG3625, CG3632, CG3634, CG3638, CG3662, CG3704, CG3719, CG3744,
CG3776, CG3777, CG3847, CG3857, CG3902, CG3907, CG3909, CG3919, CG3961, CG4020, CG4022, CG4041, CG4042, CG4101, CG4119, CG4198, CG4199, CG42232, CG42238, CG42239, CG42245, CG4230, CG42307, CG42336, CG42353,
CG42376, CG4238, CG4239, CG42455, CG42488, CG42542, CG42553, CG42554, CG42556, CG42637, CG42676, CG42699, CG42724, CG42748, CG42788, CG4287, CG4293, CG4294, CG4318, CG4332, CG4338, CG43658, CG4452, CG4455, CG44774,
CG44838, CG4497, CG4511, CG4537, CG4558, CG4565, CG4570, CG4572, CG4612, CG4615, CG4619, CG4658, CG4686, CG4751, CG4766, CG4768, CG4820, CG4849, CG4911, CG4927, CG4928, CG4942, CG4970, CG5013, CG5065,
CG5087, CG5114, CG5116, CG5131, CG5149, CG5194, CG5235, CG5273, CG5412, CG5439, CG5498, CG5500, CG5516, CG5569, CG5611, CG5674, CG5746, CG5793, CG5808, CG5815, CG5823, CG5828, CG5846, CG5854, CG5902,
CG5916, CG5934, CG5937, CG5938, CG5946, CG5986, CG5989, CG6015, CG6051, CG6094, CG6153, CG6180, CG6195, CG6276, CG6282, CG6294, CG6299, CG6340, CG6424, CG6454, CG6465, CG6565, CG6567, CG6592, CG6610,
CG6650, CG6674, CG6685, CG6686, CG6693, CG6700, CG6707, CG6769, CG6791, CG6843, CG6923, CG6927, CG6928, CG6937, CG6951, CG6966, CG6983, CG7029, CG7065, CG7071, CG7130, CG7139, CG7156, CG7215, CG7218,
CG7222, CG7246, CG7289, CG7326, CG7369, CG7376, CG7430, CG7484, CG7518, CG7523, CG7546, CG7564, CG7600, CG7611, CG7655, CG7720, CG7739, CG7744, CG7806, CG7810, CG7841, CG7879, CG7943, CG7985, CG7987,
CG8026, CG8031, CG8032, CG8043, CG8086, CG8097, CG8142, CG8149, CG8173, CG8176, CG8188, CG8204, CG8206, CG8243, CG8281, CG8306, CG8312, CG8323, CG8360, CG8366, CG8369, CG8372, CG8388, CG8389, CG8414,
CG8441, CG8468, CG8531, CG8545, CG8578, CG8635, CG8668, CG8671, CG8677, CG8679, CG8726, CG8788, CG8833, CG8839, CG8860, CG8861, CG8924, CG8929, CG8944, CG9003, CG9008, CG9016, CG9084, CG9114, CG9135,
CG9154, CG9166, CG9205, CG9215, CG9231, CG9281, CG9300, CG9302, CG9328, CG9330, CG9393, CG9399, CG9406, CG9410, CG9485, CG9536, CG9588, CG9641, CG9662, CG9663, CG9667, CG9705, CG9727, CG9752, CG9775,
CG9784, CG9795, CG9801, CG9849, CG9855, CG9875, CG9876, CG9921, CG9948, CG9992, chb, Chc, Chchd2, Chchd3, Chd1, Chd3, CheA29a, CheB93b, cher, Chi, chic, chif, chinmo, chk, chn,
CHOp24, Chrac-14, Chrac-16, Chro, Cht11, CIAPIN1, cib, cic, cid, cin, cindr, Cip4, Ciz1, ck, Cka, CkIalpha, CkIIalpha-i1, CkIIalpha-i3, CkIIbeta, ckn, Clamp, Clc, ClC-c, Clic, CLIP-190,
Cln7, Clp, clu, cm, cmet, Cmpk, Cnb, CNBP, cnc, cni, cnn, cno, Cnot4, Cnx99A, Coa7, Coa8, Cog3, cona, conv, Coq4, Coq9, CoRest, coro, Cortactin, corto,
cos, Cox17, COX5A, COX8, Cp110, Cp190, cpa, Cpes, Cpr, Cpsf160, Cpsf6, CR11023, CR15345, Crag, crc, CrebA, CrebB, Crk, crm, CRMP, croc, crol, crp, Csk, Csl4,
CSN4, CSN5, CSN8, Csp, CstF64, csw, CtBP, CTCF, Ctl1, Ctl2, ctp, CtsB, CtsF, CtsL1, cue, Cul1, Cul2, Cul4, Cul5, cup, cutlet, cwo, CycA, CycB, CycB3,
CycD, CycE, CycG, CycK, CycT, Cyfip, CYLD, Cyp1, Cyp6a22, cype, Cypl, CysRS, Cyt-b5, D, D12, D2hgdh, da, dac, Dad, Dad1, dah, dally, Dap160, dar1, Dark,
Daxx, Dbct, dbe, dbo, dbr, DCAF12, dco, Dcp-1, DCP1, DCP2, Dcr-2, DCTN1-p150, Dd, Dek, deltaCOP, Den1, Der-1, Desat1, Df31, Dfd, Dg, Dgkepsilon, dgo, dgrn, dgt3,
Dh44, Dhc36C, Dhc64C, dhd, Dhdds, Dhod, Dhpr, Dhx15, dia, Diap1, Diap2, didum, dikar, DIP1, DIP2, Dis3, Dis3l2, disco, dj-1beta, Dlc90F, dlg1, Dlg5, Dlic, Dlip1, Dlip2,
Dll, dlp, dlt, dmpd, dmrt99B, dmt, Dmtn, DnaJ-1, DnaJ-H, DNAlig1, Doa, Doc1, Doc2, Doc3, Dok, dom, dome, dop, dos, Dp, Dp1, dpa, Dph1, Dph4, Dpit47,
Dpm1, Dpm2, Dpm3, dpp, dpr19, dpr2, dpr20, Dr, Drak, Drat, Dredd, Dref, Drgx, drk, drm, Droj2, Dronc, drongo, drosha, Drp1, drpr, dsd, dsf, dsh, Dsor1,
Dsp1, dsx, dtn, DUBAI, dup, Dus3, dve, dx, Dyb, Dyrk3, Dys, dysf, E(bx), E(Pc), e(r), E(spl)mbeta-HLH, E(spl)mgamma-HLH, E(var)3-9, e(y)3, E23, E2f1, E2f2, E5, Eaf, ear,
eas, east, Eb1, ebd2, ebi, ec, ecd, eco, EcR, Edc3, Edem1, Edem2, EDTP, eEF1alpha2, eEF1delta, eEF2, Efa6, eff, eg, egl, Eglp4, Ehbp1, eIF1, eIF1A, eIF2Bdelta,
eIF2beta, eIF2D, eIF3a, eIF3b, eIF3c, eIF3h, eIF3l, eIF3m, eIF4A, eIF4E1, eIF4G2, eIF4H1, eIF6, Eip75B, elav, elB, elg1, elm, EloA, EloB, Elp1, Elp4, Elys, EMC1, EMC10,
EMC4, EMC6, EMC8-9, ems, en, enc, EndoA, EndoG, EndoGI, endos, Eno, ens, Ent2, Ephrin, Epp, eRF1, eRF3, ergic53, erm, ERp44, ERp60, ERR, Etl1, eve, Evi5,
ewg, exex, Exo84, exu, ey, eya, eyg, Fadd, faf, Faf2, fal, FAM21, Fancl, Fancm, FASN1, Fatp1, fax, FBgn0000054, FBgn0000409, FBgn0000556, FBgn0001981, FBgn0002607, FBgn0003328, FBgn0003732, FBgn0003887,
FBgn0004009, FBgn0005630, FBgn0010812, FBgn0011571, FBgn0013984, FBgn0014002, FBgn0015324, FBgn0015393, FBgn0016700, FBgn0019886, FBgn0021818, FBgn0022246, FBgn0026370, FBgn0026753, FBgn0027885, FBgn0028665, FBgn0029082, FBgn0029128, FBgn0029899, FBgn0030170, FBgn0031842, FBgn0031912, FBgn0032679, FBgn0033342, FBgn0033356,
FBgn0033466, FBgn0034967, FBgn0035411, FBgn0035416, FBgn0035707, FBgn0035987, FBgn0036660, FBgn0036998, FBgn0036999, FBgn0037636, FBgn0038421, FBgn0051713, FBgn0052226, FBgn0053199, FBgn0086899, FBgn0259234, FBgn0259247, FBgn0259700, FBgn0259979, FBgn0260441, FBgn0261014, FBgn0261353, FBgn0261381, FBgn0261593, FBgn0261606,
FBgn0261613, FBgn0262511, FBgn0262720, FBgn0262735, FBgn0262742, FBgn0265434, FBgn0267727, FBgn0267912, fbl, Fbl6, FBXO11, fd102C, fd3F, fd59A, fd96Cb, fdl, Fem-1, Fen1, feo, Fer1, Fer1HCH, Fer2LCH, Fer3, fh, Fib,
Fit1, Fkbp12, Fkbp39, Fkbp59, fkh, fl(2)d, flfl, Flo2, flw, Fmr1, fmt, Fntb, foi, for, FoxK, Fpgs1, fra, frc, frj, Frl, fru, fry, fs(1)h, Fs(2)Ket, Fsn,
Fur1, fwd, fwe, fz3, fz4, fzr, fzy, g, G9a, Gale, galla-1, Galphai, Galphaq, gammaCOP, gammaTub23C, Gapvd1, Gas8, gb, gbb, Gbeta13F, GC1, gcl, Gclc, gcm, GCS1,
GCS2beta, geminin, Gen, gfzf, Gga, ghi, GIIIspla2, GILT1, gish, gkt, gl, glec, Glg1, GlnRS, glo, GluProRS, Glut4EF, Glyp, GlyRS, Glys, Gmppa, Gnptab, gol, Golgin97, Gp150,
Gpat4, Gpdh1, gpp, Gprk2, Graf, GramD1B, grh, Grip128, Grip71, Grip91, grn, gro, Grx3, Gs1, gsb, gsb-n, Gsc, GstD1, GstO1, gt, Gtpx, gudu, Gug, gus, gw,
Gyc76C, gzl, H, H15, H2.0, Hacd2, Hacl, Hakai, ham, hang, Hat1, hb, hbn, HBS1, Hcs, HDAC1, HDAC3, HDAC4, HDAC6, Hecw, Hel25E, Hem, HERC2, Herc4, Herp,
Hexim, hfp, Hgsnat, HGTX, hh, Hipk, HIPP1, His2Av, His3.3A, His3.3B, His4r, hiw, hkb, HLH4C, HLH54F, hlk, Hmbs, HmgD, Hmgs, HmgZ, Hml, Hmr, Hmt4-20, Hmx, hng1,
HnRNP-K, homer, hop, how, HP1b, HP5, Hph, hppy, HPS4, Hr39, Hr96, Hrb27C, Hrb87F, Hrb98DE, hrg, hrm, Hs2st, Hsc70-3, Hsc70-4, Hsc70-5, Hsepi, Hsf, Hsp110, Hsp60A, Hsp83,
HSPC300, hth, hts, Hus1-like, hyd, Hyls1, hyx, Ibf1, Ibf2, Ice1, icln, Ide, Idh, Idh3a, Idi, ifc, IFT20, IFT43, IKKbeta, IleRS, Ilk, Ilp5, ImpE3, inaE, inc,
Incenp, ind, indra, Indy, Ino80, IntS10, IntS12, IntS6, Invadolysin, Inx2, Inx3, Ip6k, IPIP, iPLA2-VIA, Ir48b, Ir60b, Irc, Ire1, Isha, Iswi, Itgbn, jagn, Jarid2, jbug, jigr1,
JIL-1, jing, JMJD6, Jon65Ai, Jra, JTBR, jumu, Jupiter, jvl, Kap-alpha1, Kap-alpha3, Kap3, Karybeta3, Kat60, kat80, kay, kcc, Kcmf1, KdelR, Kdm3, Kdm4B, Kdm5, kdn, Keap1, kermit,
key, Khc, Khc-73, kibra, kis, klar, Klc, Klp10A, Klp3A, Klp67A, Klp98A, klu, kn, kni, knrl, koi, Kpc1, Kpc2, Kr-h1, Kr-h2, kra, kri, Krn, KrT95D, krz,
ksh, kud, kuk, kune, kuz, l(1)10Bb, l(1)G0289, l(1)G0320, l(2)05714, l(2)34Fd, l(2)gl, l(2)k01209, l(2)k10201, l(2)SH0834, l(3)04053, l(3)05822, l(3)07882, l(3)73Ah, l(3)76BDm, l(3)87Df, l(3)L1231, l(3)mbt, l(3)neo38, l(3)neo43, l(3)psg2,
La, lab, lace, Lam, Lamp1, Lamtor2, LanA, LanB2, lap, Lapsyn, lark, larp, Larp4B, Larp7, Lasp, lbe, lbl, LBR, Ldh, lds, Leash, lectin-22C, Lerp, LeuRS-m, levy,
lig, lili, lilli, Lim1, Lim3, lin, lin-28, lin-52, Lint-O, Liprin-alpha, Liprin-beta, Lipt2, Lis-1, Lk6, Lkb1, lmgA, lmgB, Lmpt, Lmx1a, lncRNA:CR30055, lncRNA:CR31386, lncRNA:CR32368, lncRNA:CR32582, lncRNA:CR42862, Lnk,
Lnpk, loco, lok, lolal, lost, lqf, lqfR, Lrch, Lrr47, Lrrk, Lsm12a, LSm3, LSm7, Ltn1, LysRS, lz, Lztr1, M6, mab-21, mAcon1, Mad, mad2, Madm, mael, Magi,
mago, MagR, mahj, mal, MAN1, Manf, Map60, MAPk-Ak2, Mapmodulin, Marf, mars, mask, Mat89Ba, mbc, MBD-like, Mbs, mbt, Mccc1, Mcm10, Mcm2, Mco4, Mcr, MCTS1, Mdh1, Med,
MED1, MED10, MED19, MED20, MED22, MED26, MED27, MED31, MED4, MED6, MED7, MED8, Mef2, mEFTs, mEFTu1, mei-38, mei-P26, mei-S332, mei-W68, Meics, Membrin, Men-b, MEP-1, Mer, MESK2,
MESR4, MetRS, Mettl2, Mettl3, mew, MFS10, Mgat2, mge, Mgtor, mh, mi, Mi-2, mib1, Mic26-27, Mical, MICU3, mid, Miga, mip120, mip130, miple2, Mipp2, Miro, mirr, Mitofilin,
mkg-p, Mkk4, Mkp, Mlc-c, mld, Mms19, mmy, mnb, Mnn1, Mob4, mod, mod(mdg4), Moe, moi, Mondo, mor, Mpcp2, Mpp6, Mppe, Mps1, mr, MRG15, mri, Mrm2, mrn,
mRpL13, mRpL16, mRpL17, mRpL18, mRpL2, mRpL21, mRpL28, mRpL3, mRpL30, mRpL33, mRpL34, mRpL35, mRpL39, mRpL43, mRpL47, mRpL52, mRpL53, mRpS11, mRpS14, mRpS16, mRpS17, mRpS18B, mRpS21, mRpS25, mRpS6,
mRpS7, mrt, Mrtf, mrva, ms(3)K81, msb1l, msi, msk, msl-1, msn, msps, MTA1-like, Mtch, mth, mthl1, mthl14, mthl8, Mtl, MTPAP, mts, mu2, mub, mura, mus201, mus312,
mus81, Muted, Mvb12, Mvk, Mvl, mxc, mxt, Mybbp1A, Myo31DF, mys, Myt1, N, Naa15-16, Naa80, Nab2, Nacalpha, Nadk1a, Nadsyn, Nak, NANS, Nap1, Nasp, NAT1, ncd, Ncoa6,
ND-15, ND-18, ND-49, ND-51, ND-B14.5B, ND-B17.2, ND-MWFE, ND-SGDH, Ndf, Ndfip, NdufV3, Neb-cGP, Nedd4, Nelf-A, NELF-B, Nelf-E, Nemp, Nep1, Nepl8, nero, neur, Nf-YB, NFAT, Nhe2, Nhe3,
Nin, Nipped-B, Nipsnap, nito, NKAIN, Nle, Nlp, Nmda1, nmdyn-D6, Nmnat, nmo, Nnf1a, Nnp-1, Noa36, noc, nocte, nod, noi, Non1, Non2, nonA, Nop17l, nop5, Nop60B, norpA,
not, Not1, Not3, Npc1a, Npc2e, Nph, Nprl3, Nrg, Nrx-IV, Ns1, Ns2, nsl1, nst, Nt5b, Nt5c, ntc, Ntf-2, Ntf-2r, Nthl1, NTPase, Nuak, nub, Nubpl, nudE, nuf,
Nuf2, Nufip, numb, Nup107, Nup153, Nup154, Nup160, Nup205, Nup214, Nup35, Nup358, Nup37, Nup43, Nup50, Nup58, Nup93-1, Nup98-96, Nurf-38, nxf2, oaf, Oatp30B, oc, ocm, Oda, odd,
OdsH, Ogdh, ohgt, okr, olf413, opa, Optix, Orai, Orc4, orion, ORMDL, Orp8, osa, Oscillin, osi, Ost48, Ote, otp, ova, ox, oxt, oys, p, p23, p38b,
p47, p53, P58IPK, pAbp, Pabp2, pad, Paip1, Paip2, Pak, Pak3, pan, PAN3, Panx, Papst2, par-1, par-6, pasi2, Pat1, Patr-1, Patronin, Pax, pb, pbl, Pbp49, Pbp95,
Pc, Pcd, Pcf11, Pcif1, pck, Pcl, pcm, PCNA2, Pcyt1, PDCD-5, Pdcd4, pdgy, Pdha, Pdhb, Pdk, Pdk1, pdm2, Pdp, Pdrg1, pds5, Pdss2, PDZ-GEF, pea, peb, Pect,
Pef, PEK, pen-2, peng, Pep, Pex10, Pex14, Pex16, Pex3, Pez, Pfdn5, Pfdn6, Pfrx, Pgant5, Pgant7, PGAP2, PGAP3, Pgd, Pgi, Pgls, PGRP-LC, PGRP-LD, ph-d, ph-p, PH4alphaEFB,
Phb2, Phf5a, PhKgamma, pho, phol, phtf, Pi3K21B, Pi3K92E, Pi4KIIalpha, PICK1, pico, Piezo, PIG-A, PIG-B, PIG-C, PIG-K, pim, Pink1, pins, Pisd, pit, pita, Pitslre, pix, Pka-C1,
Pka-R1, Pka-R2, pkaap, Pkc98E, PKD, Pkn, Plc21C, PlexB, Pli, Plod, plu, Pmi, Pmvk, PNPase, pnr, pns, pnt, pnut, PNUTS, pod1, poe, Pof, PolE4, PolI, polo,
PolQ, Polr1D, Polr1F, Polr2A, Polr2B, Polr2H, Polr2I, PolrMT, PolZ2, Pomp, pon, Pop1, Pop2, porin, POSH, Poxm, Poxn, Pp1-87B, Pp2A-29B, Pp2B-14D, Pp2C1, Pp4-19C, Ppa, Ppat-Dpck, Ppcs,
ppl, PPP4R2r, prd, Prip, PRL-1, Prosalpha2, Prosalpha3, Prosalpha4, Prosalpha5, Prosalpha6, Prosalpha7, Prosap, Prosbeta1, Prosbeta2, Prosbeta5, Prp3, Prp39, Prp8, prtp, Prx2, Prx5, Psa, Psc, Psf3, PSMG1,
psq, pst, ptc, Pten, pths, Ptip, PTP-ER, Ptp10D, Ptp4E, Ptp61F, Ptp69D, Ptpa, Ptpmeg, Ptpmeg2, Ptx1, puc, pug, pum, puml, Pur-alpha, Pus1, Pus10, put, px, Pxt,
pygo, pyx, pzg, qkr58E-1, qkr58E-2, qkr58E-3, qless, qm, r, r2d2, Rab10, Rab11, Rab14, Rab18, Rab2, Rab21, Rab27, Rab30, Rab35, Rab39, Rab3GAP1, Rab4, Rab5, Rab7, Rab8,
RabX1, Rack1, Rad60, Raf, RAF2, RagA-B, Ran, Ranbp16, Ranbp21, Rap1, RapGAP1, raptor, ras, Ras85D, RasGAP1, Rassf, RASSF8, Rat1, Ravus, raw, rb, Rb97D, Rbbp5, Rbcn-3B, Rbf,
Rbf2, Rbfox1, Rbp1-like, Rbp6, Rbp9, Rca1, Rcd-1, Rcd1, Rcd4, Rcd5, rdgA, rdgBbeta, rdx, RecQ5, ReepA, ReepB, Ref1, regucalcin, Reph, repo, rept, retm, retn, RfC38, rg,
Rga, rgr, Rh5, Rhau, Rheb, rho, rho-4, Rho1, RhoBTB, RhoGAP54D, RhoGAP68F, RhoGAP92B, RhoGAPp190, RhoGEF2, RhoGEF3, rib, Ric, rictor, rin, RIOK2, Rip11, Ripalpha, Rlb1, Rm62, RNF220,
rngo, rnh1, rno, RnrS, ro, robo1, robo2, Roc1a, rod, rogdi, roh, Rok, roq, Rox8, RPA1, rpk, RpL10, RpL10Ab, RpL11, RpL12, RpL13, RpL13A, RpL14, RpL17, RpL18A,
RpL21, RpL22, RpL23, RpL23A, RpL24, RpL26, RpL28, RpL29, RpL3, RpL30, RpL32, RpL35, RpL36, RpL36A, RpL37-1, RpL38, RpL39, RpL4, RpL41, RpL7, RpL7A, RpL8, RpL9, RpLP0, RpLP0-like,
RpLP1, RpLP2, Rpn13, Rpn2, Rpn5, Rpn6, Rpn8, rpr, RpS11, RpS13, RpS14a, RpS15, RpS15Aa, RpS16, RpS18, RpS19a, RpS19b, RpS2, RpS20, RpS21, RpS23, RpS24, RpS25, RpS27, RpS28a,
RpS28b, RpS29, RpS3, RpS30, RpS3A, RpS4, RpS5a, RpS5b, RpS6, RpS7, Rpt3, Rrp1, Rrp40, Rrp42, Rrp47, Rrp5, RtcB, RtGEF, Rtnl1, rtv, Rubicon, rudhira, rumi, rump, run,
rush, rux, Rx, RyR, S, S6k, Saf-B, SAK, salm, Sam-S, Sans, Sar1, Sardh, Sas-4, Sas10, sau, sax, Sbds, sbr, Sc2, SC35, sca, scaf6, Scamp, SCAP,
SCAR, SCCRO, SCCRO3, SCCRO4, sced, Scgbeta, schlank, Scm, scny, ScpX, Scr, scrib, Scsalpha1, Scsalpha2, sd, Sdc, SdhA, SdhC, sdk, Sec16, Sec20, Sec22, Sec23, Sec5, Sec61alpha,
Sec63, SecS, Seipin, SelG, SelR, SelT, Sema1b, Sema2a, Sema2b, senju, sens, sens-2, Septin1, Septin2, Septin5, seq, SERCA, sesB, Set, Set2, Set8, SF1, SF2, Sf3a1, Sf3b1,
Sf3b2, Sf3b3, Sf3b5, Sf3b6, sfl, Sfmbt, Sfxn2, Sgf11, Sgf29, sgg, sgl, Sgt, Sh3beta, SH3PX1, Shc, shg, shi, shn, shot, Shrm, shtd, Sik2, Sik3, sim, Sin1,
Sin3A, sip3, Sirt1, Sirt4, Six4, siz, skd, SKIP, Skp2, SkpA, SkpB, sktl, sky, Slbp, Sld5, sle, slgA, Slh, sli, Slik, Slip1, SLIRP2, slmb, slmo, sloth1,
sloth2, slou, slp1, slp2, Slu7, sm, SmB, SmD1, SmD2, SmD3, SmE, smg, Smg5, smid, Smn, smo, SMSr, Smurf, Smyd4-4, SmydA-3, sna, snama, snf, SNF4Agamma, sni,
Snrk, SNRPG, Snx27, Snx3, so, sob, Socs16D, Socs36E, sofe, sol, Son, sordd1, sordd2, sotv, Sox102F, Sox21b, SoxN, SoYb, Sp1, sp3, spas, Spase22-23, spd-2, spdi, Spec2,
spen, Spf30, Spg7, spi, Spn, Spn27A, SPoCk, spoon, SppL, Sps1, Spt, Spt-I, Spt3, spt4, Spt6, Spt7, Sptr, Spx, sqd, sqh, sqz, sr, Sr-CII, Src42A, Src64B,
SREBP, srl, Srlp, Srp14, Srp19, Srp54, Srp54k, Srp68, Srp72, Srp9, SrpRalpha, Srrm1, Srx, ss, Ssb-c31a, Ssdp, ssh, Ssl1, ssp2, ssp3, SsRbeta, sstn, Ssu72, ssx, sta,
Stam, stas, Stat92E, stc, stck, step, sti, Stim, Sting, Strn-Mlck, Stt3A, sturkopf, stwl, stx, sty, Su(dx), Su(fu), Su(H), su(Hw), Su(P), su(sable), Su(Tpl), Su(var)2-10, Su(var)205, Su(var)3-3,
Su(var)3-7, Su(z)12, Su(z)2, Sumo, Sur-8, Surf6, Svil, Svip, svp, svr, sw, swa, sws, Syb, syd, Sym, Synd, Syp, Sys1, Syt14, Syx16, Syx17, Syx18, Syx1A, Syx6,
Syx8, T48, Tab2, Taf10, Taf10b, TAF1C-like, Taf3, Taf4, Taf6, Taf7, Tailor, tamo, Tango11, Tango14, Tango5, Tango6, tank, tant, Tao, Tap42, tara, tay, Taz, Tbc1d15-17, Tbc1d8-9,
TBPH, tbrd-2, Tctp, Tdg, Tdrd3, tefu, Teh1, temp, tey, TFAM, TfAP-2, Tfb5, TfIIA-S, TfIIS, Tgi, Tgs1, THADA, thoc7, ths, Tif-IA, Tim8, Tim9a, tin, tinc, Tip60,
Tis11, tko, tkv, tll, Tm1, Tmem18, Tmem214, Tmem43, Tmem63, Tmep, tmod, Tmtc3, tna, Tnks, Tnpo, toc, toe, Toll-7, Tom40, Tom7, Tomosyn, Top1, Torsin, toy, TP53INP,
TppII, Tpr2, Tpst, Tpt, tra, Traf4, Traf6, tral, TRAM, trbd, Treh, Trf, Trf4-1, trh, trio, Trl, Trmt112, Trmt6, trr, Trs20, trsn, trx, Trx2, Trxr1, TrxT,
tsh, Tsp26A, Tsp39D, Tsp3A, Tsp42Ed, Tsp42Ee, Tsp86D, Tsp96F, tsr, tsu, Ttc19, Ttc7, ttk, TTLL12, TTLL4A, TTLL5, tub, Tudor-SN, tup, tweek, twi, twin, twr, tws, Txl,
tyf, U4-U6-60K, Uba1, Uba2, Ubc2, Ubc6, UbcE2H, Ube3a, Ubi-p5E, Ubi-p63E, ubl, Ubqn, Ubr1, Ubr3, Uch, Uch-L5, Ucp4A, udd, Uev1A, Ufd1, Ufl1, UGP, Ugt316A1, Unc-115a, unc-13,
unc-4, Unc-76, Unc50, unk, uno, unpg, upd1, upSET, UQCR-6.4, UQCR-Q, Use1, usp, Usp1, Usp10, Usp12-46, Usp15-31, Usp16-45, Usp2, Usp20-33, Usp30, Usp47, Usp5, uzip, ValRS, Vamp7,
Vap33, vari, Vav, velo, vers, vg, Vha14-1, Vha16-1, Vha16-5, Vha55, VhaAC45, VhaM9.7-a, VhaM9.7-b, VhaM9.7-c, VhaM9.7-d, VhaPPA1-1, vig, vig2, vih, vimar, vir, vlc, Vlet, vnc, vnd,
Vps2, Vps28, Vps33B, Vps36, Vps39, Vps45, Vps50, Vps52, Vps60, Vps8, vri, Vrp1, vsg, Vsp37A, Vsx1, Vsx2, vvl, wac, wap, wapl, wash, waw, Wbp2, wcy, wdb,
wde, wdn, wdp, Wdr33, Wdr62, wds, wech, wkd, wmd, Wnt5, woc, wrd, WRNexo, wts, X11L, x16, Xe7, XNP, Xrcc2, Xrp1, Xxylt, yem, yki, YL-1, Ype,
Ypel, yps, yrt, Ythdc1, Ythdf, ytr, Z600, ZAP3, Zcchc7, zf30C, zfh1, Zfrp8, Zif, Zip102B, Zip48C, Zip89B, Zip99C, Ziz, Zmynd8, Zn72D, ZnT41F, ZnT63C, zpg, Zw10

Targets from modENCODE-24-JAN-11,REDfly-18-JAN-11 (2):
- Ubx (Ultrabithorax)
- inv (invected)
